MNXR102662: PI345P3P 16 0 16 0

Reaction: Phosphatidylinositol 4,5-bisphosphate (homo sapiens, C16:0, C16:0) (MNXM146601) + phosphate (MNXM9) = Pail345p hs 16 0 16 0 (MNXM147544) + H2O (WATER)
Not balanced or not checked.

The same reaction in each source database:
- BiGG PI345P3P_16_0_16_0 (PI345P3P 16 0 16 0): Phosphate + Phosphatidylinositol 4,5-bisphosphate (homo sapiens, C16:0, C16:0) = H2O H2O + Pail345p hs 16 0 16 0[c]
